One subsystem of OptFlux repository model iYali4, a genome-scale metabolic model of Yarrowia lipolytica CLIB122: 30 reactions and 23 genes.

reaction | equation | compartment | EC | gene rule | PMID
aspartate kinase | ATP_C10H16N5O13P3 + L-aspartate_C4H7NO4 => ADP_C10H15N5O10P2 + 4-phospho-L-aspartate_C4H8NO7P | cytoplasm | 2.7.2.4 | YALI0D11704g | -
aspartate-semialdehyde dehydrogenase | H+_p+1 + NADPH_C21H30N7O17P3 + 4-phospho-L-aspartate_C4H8NO7P => phosphate_H3O4P + NADP(+)_C21H28N7O17P3 + L-aspartate 4-semialdehyde_C4H7NO3 | cytoplasm | 1.2.1.11 | YALI0D13596g | -
homoserine dehydrogenase (NADP) | H+_p+1 + NADPH_C21H30N7O17P3 + L-aspartate 4-semialdehyde_C4H7NO3 => NADP(+)_C21H28N7O17P3 + L-homoserine_C4H9NO3 | cytoplasm | 1.1.1.3 | YALI0D01089g | -
L-allo-threonine dehydrogenase | NADP(+)_C21H28N7O17P3 + L-allothreonine_C4H9NO3 <=> H+_p+1 + NADPH_C21H30N7O17P3 + L-2-amino-3-oxobutanoate_C4H7NO3 | cytoplasm | - | YALI0C07414g | -
glycine C-acetyltransferase | coenzyme A_C21H36N7O16P3S + L-2-amino-3-oxobutanoate_C4H7NO3 => acetyl-CoA_C23H38N7O17P3S + L-glycine_C2H5NO2 | cytoplasm | 2.3.1.29 | - | -
glycine hydroxymethyltransferase | L-serine_C3H7NO3 + THF_C19H23N7O6 <=> H2O_H2O + 5,10-methylenetetrahydrofolate_C20H23N7O6 + L-glycine_C2H5NO2 | cytoplasm | 2.1.2.1 | YALI0D22484g or YALI0E16346g | -
L-Serine:glyoxylate aminotransferase | glyoxylate_C2H2O3 + L-serine_C3H7NO3 <=> L-glycine_C2H5NO2 + hydroxypyruvate | cytoplasm | 2.6.1.45 | YALI0E16643g | -
L-Serine:pyruvate aminotransferase | pyruvate_C3H4O3 + L-serine_C3H7NO3 <=> L-alanine_C3H7NO2 + hydroxypyruvate | cytoplasm | 2.6.1.51 | YALI0E16643g | -
Aminoacetone:oxygen oxidoreductase(deaminating)(flavin-containing) | H2O_H2O + oxygen_O2 + aminoacetone => ammonium_H3N + hydrogen peroxide_H2O2 + methylglyoxal_C3H4O2 | cytoplasm | 1.4.3.4 | - | -
cystathionine g-lyase | H2O_H2O + L-cystathionine_C7H14N2O4S => ammonium_H3N + 2-oxobutanoate_C4H6O3 + L-cysteine_C3H7NO2S | cytoplasm | 4.4.1.1 | YALI0D00605g or YALI0F05874g | -
phosphoserine phosphatase (L-serine) | H2O_H2O + 3-phospho-serine_C3H6NO6P => phosphate_H3O4P + L-serine_C3H7NO3 | cytoplasm | 3.1.3.3 | YALI0B20438g | -
cystathionine beta-synthase | L-homocysteine_C4H9NO2S + L-serine_C3H7NO3 => H2O_H2O + L-cystathionine_C7H14N2O4S | cytoplasm | 4.2.1.22 | YALI0E09108g | -
threonine synthase | H2O_H2O + O-phospho-L-homoserine_C4H10NO6P => phosphate_H3O4P + L-threonine_C4H9NO3 | cytoplasm | 4.2.3.1 | YALI0F23221g | -
L-threonine deaminase | L-threonine_C4H9NO3 => ammonium_H3N + 2-oxobutanoate_C4H6O3 | cytoplasm | 4.3.1.19 | YALI0E10307g | -
threonine aldolase | L-threonine_C4H9NO3 => acetaldehyde_C2H4O + L-glycine_C2H5NO2 | cytoplasm | 4.1.2.5 | YALI0A21417g | -
L-serine deaminase | L-serine_C3H7NO3 => pyruvate_C3H4O3 + ammonium_H3N | cytoplasm | 4.3.1.19 | YALI0E10307g | -
L-serine dehydrogenase | NADP(+)_C21H28N7O17P3 + L-serine_C3H7NO3 => H+_p+1 + NADPH_C21H30N7O17P3 + L-alpha-formylglycine_C3H4NO3 | cytoplasm | 1.1.1.276 | YALI0C07414g | -
serine racemase | L-serine_C3H7NO3 <=> D-serine | cytoplasm | 5.1.1.18 | YALI0B19360g | -
homoserine kinase | ATP_C10H16N5O13P3 + L-homoserine_C4H9NO3 => H+_p+1 + ADP_C10H15N5O10P2 + O-phospho-L-homoserine_C4H10NO6P | cytoplasm | 2.7.1.39 | YALI0F13453g | -
glycine hydroxymethyltransferase | THF_C19H23N7O6 + L-serine_C3H7NO3 => H2O_H2O + 5,10-methylenetetrahydrofolate_C20H23N7O6 + L-glycine_C2H5NO2 | mitochondrion | 2.1.2.1 | YALI0D22484g or YALI0E16346g | -
glycine-cleavage complex (lipoamide) | H+_p+1 + L-glycine_C2H5NO2 + lipoamide_C8H15NOS2 => carbon dioxide_CO2 + S(8)-aminomethyldihydrolipoamide_C9H20N2OS2 | mitochondrion | - | YALI0E00242g and YALI0F02849g and YALI0D20768g and YALI0A09856g | -
glycine-cleavage system (lipoamide) | THF_C19H23N7O6 + S(8)-aminomethyldihydrolipoamide_C9H20N2OS2 => 5,10-methylenetetrahydrofolate_C20H23N7O6 + ammonium_H3N + dihydrolipoamide_C8H17NOS2 | mitochondrion | - | YALI0E00242g and YALI0F02849g and YALI0D20768g and YALI0A09856g | -
glycine-cleavage complex (lipoamide) | NAD_C21H27N7O14P2 + dihydrolipoamide_C8H17NOS2 => H+_p+1 + NADH_C21H29N7O14P2 + lipoamide_C8H15NOS2 | mitochondrion | - | YALI0E00242g and YALI0F02849g and YALI0D20768g and YALI0A09856g | -
glycine-cleavage complex (lipoylprotein) | H+_p+1 + L-glycine_C2H5NO2 + lipoylprotein_C12H18N2O4S2R2(C2H2NOR)n => carbon dioxide_CO2 + S(8)-aminomethyldihydrolipoylprotein_C9H18NOS2R | mitochondrion | 1.4.4.2 | YALI0A09856g | -
glycine-cleavage complex (lipoylprotein) | H+_p+1 + THF_C19H23N7O6 + S(8)-aminomethyldihydrolipoylprotein_C9H18NOS2R => 5,10-methylenetetrahydrofolate_C20H23N7O6 + ammonium_H3N + dihydrolipoylprotein_C8H15OS2R | mitochondrion | 2.1.2.10 | YALI0F02849g | -
glycine-cleavage complex (lipoylprotein) | NAD_C21H27N7O14P2 + dihydrolipoylprotein_C8H15OS2R => H+_p+1 + NADH_C21H29N7O14P2 + lipoylprotein_C12H18N2O4S2R2(C2H2NOR)n | mitochondrion | 1.8.1.4 | YALI0D20768g | -
L-allo-threonine aldolase | L-allothreonine_C4H9NO3 => acetaldehyde_C2H4O + L-glycine_C2H5NO2 | cytoplasm | 4.1.2.5 | YALI0A21417g | -
L-threonine deaminase | L-threonine_C4H9NO3 => 2-oxobutanoate_C4H6O3 + ammonium_H3N | mitochondrion | 4.3.1.19 | YALI0D02497g | -
phosphoglycerate dehydrogenase | NAD_C21H27N7O14P2 + 3-phosphoglycerate_C3H4O7P => H+_p+1 + NADH_C21H29N7O14P2 + 3-phospho-hydroxypyruvate_C3H2O7P | cytoplasm | 1.1.1.95 | YALI0F09966g | -
phosphoserine transaminase | L-glutamate_C5H9NO4 + 3-phospho-hydroxypyruvate_C3H2O7P => 2-oxoglutarate_C5H6O5 + 3-phospho-serine_C3H6NO6P | cytoplasm | 2.6.1.52 | YALI0F06468g | -

Subsystem: Glycine, serine and threonine metabolism